MNXR99294: Beta oxidation of long chain fatty acid

Reaction: 7 NADH (MNXM10) + 8 acetyl-CoA (MNXM1104266) + 7 FADH2 (MNXM1105762) + 21 H(+) (MNXM1) = hexadecanoyl-CoA (MNXM1106160) + 7 FAD (MNXM1364149) + 7 CoA (MNXM727276) + 7 NAD(+) (MNXM8) + 7 H2O (WATER)
Mass and charge balanced.

The same reaction in each source database:
- BiGG FAOXC160 (Beta oxidation of long chain fatty acid): 8 Acetyl-CoA + 7 Flavin adenine dinucleotide reduced + 7 H+ + 7 Nicotinamide adenine dinucleotide - reduced = 7 Coenzyme A + 7 Flavin adenine dinucleotide oxidized + 7 H2O H2O + 7 Nicotinamide adenine dinucleotide + Palmitoyl-CoA (n-C16:0CoA)
- VMH FAOXC160: 7 Water + 7 Nicotinamide adenine dinucleotide + 7 Coenzyme A + 7 Flavin adenine dinucleotide oxidized + Palmitoyl-CoA (n-C16:0CoA) => 7 h + 7 Nicotinamide adenine dinucleotide - reduced + 8 Acetyl-CoA + 7 Flavin adenine dinucleotide reduced
